Beta oxidation of unsaturated fatty acids (n-7) (mitochondrial) in Homo sapiens
Subsystem of Human-GEM, a genome-scale metabolic model of Homo sapiens. It holds 17 reactions and 12 genes.

reaction | equation | compartment | EC | gene rule | PMID
medium-chain acyl-CoA dehydrogenase ((13Z)-eicosenoyl-CoA) | (13Z)-eicosenoyl-CoA + FAD => FADH2 + trans,cis-2,13-eicosadienoyl-CoA | mitochondria | 1.3.8.7, 1.3.8.8, 1.3.8.9, 1.3.99.- | ACADVL or ACADL or ACADM or ACAD9 | -
hydroxyacyl-CoA dehydrogenase trifunctional multienzyme complex (trans,cis-2,13-eicosadienoyl-CoA) | H2O + trans,cis-2,13-eicosadienoyl-CoA => 3(S)-hydroxy-13-cis-eicosenoyl-CoA | mitochondria | 4.2.1.17 | HADHA | -
3-hydroxyacyl-CoA dehydrogenase (3(S)-hydroxy-13-cis-eicosenoyl-CoA) | 3(S)-hydroxy-13-cis-eicosenoyl-CoA + NAD+ => 3-oxo-13-cis-eicosenoyl-CoA + H+ + NADH | mitochondria | 1.1.1.35, 1.1.1.211 | HADHA and HADHB | -
acetyl-CoA C-acyltransferase (3-oxo-13-cis-eicosenoyl-CoA) | 3-oxo-13-cis-eicosenoyl-CoA + CoA => acetyl-CoA + cis-vaccenoyl-CoA | mitochondria | 2.3.1.16, 1.1.1.211 | HADHA and HADHB | -
medium-chain acyl-CoA dehydrogenase (cis-vaccenoyl-CoA) | cis-vaccenoyl-CoA + FAD => FADH2 + trans,cis-octadeca-2,11-dienoyl-CoA | mitochondria | 1.3.8.7, 1.3.8.8, 1.3.8.9, 1.3.99.- | ACADVL or ACADL or ACADM or ACAD9 | -
hydroxyacyl-CoA dehydrogenase trifunctional multienzyme complex (trans,cis-octadeca-2,11-dienoyl-CoA) | H2O + trans,cis-octadeca-2,11-dienoyl-CoA => (S)-3-hydroxy-11-cis-octadecenoyl-CoA | mitochondria | 4.2.1.17 | HADHA | -
3-hydroxyacyl-CoA dehydrogenase ((S)-3-hydroxy-11-cis-octadecenoyl-CoA) | (S)-3-hydroxy-11-cis-octadecenoyl-CoA + NAD+ => 3-oxo-11-cis-octadecenoyl-CoA + H+ + NADH | mitochondria | 1.1.1.35, 1.1.1.211 | HADHA and HADHB | -
acetyl-CoA C-acyltransferase (3-oxo-11-cis-octadecenoyl-CoA) | 3-oxo-11-cis-octadecenoyl-CoA + CoA => acetyl-CoA + palmitoleoyl-CoA | mitochondria | 2.3.1.16, 1.1.1.211 | HADHA and HADHB | -
medium-chain acyl-CoA dehydrogenase (palmitoleoyl-CoA) | FAD + palmitoleoyl-CoA => FADH2 + trans,cis-hexadeca-2,9-dienoyl-CoA | mitochondria | 1.3.8.7, 1.3.8.8, 1.3.8.9, 1.3.99.- | ACADVL or ACADL or ACADM or ACAD9 | 1047780, 8973539, 11135616
hydroxyacyl-CoA dehydrogenase trifunctional multienzyme complex (trans,cis-hexadeca-2,9-dienoyl-CoA) | H2O + trans,cis-hexadeca-2,9-dienoyl-CoA => (S)-3-hydroxypalmitoleoyl-CoA | mitochondria | 4.2.1.17 | HADHA | 9920399, 10407780, 9568246, 7923814
3-hydroxyacyl-CoA dehydrogenase ((S)-3-hydroxypalmitoleoyl-CoA) | (S)-3-hydroxypalmitoleoyl-CoA + NAD+ => 3-oxopalmitoleoyl-CoA + H+ + NADH | mitochondria | 1.1.1.35, 1.1.1.211 | (HADHA and HADHB) or HADH or HSD17B10 | 7923814, 8319713, 11427448, 9920399
acetyl-CoA C-acyltransferase (3-oxopalmitoleoyl-CoA) | 3-oxopalmitoleoyl-CoA + CoA => (7Z)-tetradecenoyl-CoA + acetyl-CoA | mitochondria | 2.3.1.16, 1.1.1.211 | HADHA and HADHB | 7923814, 9920399, 9568246
medium-chain acyl-CoA dehydrogenase ((7Z)-tetradecenoyl-CoA) | (7Z)-tetradecenoyl-CoA + FAD => FADH2 + trans,cis-myristo-2,7-dienoyl-CoA | mitochondria | 1.3.8.7, 1.3.8.8, 1.3.8.9, 1.3.99.- | ACADVL or ACADL or ACADM or ACAD9 | 1047780, 8973539, 11135616
hydroxyacyl-CoA dehydrogenase trifunctional multienzyme complex (trans,cis-myristo-2,7-dienoyl-CoA) | H2O + trans,cis-myristo-2,7-dienoyl-CoA => cis-(3S)-hydroxytetradec-7-enoyl-CoA | mitochondria | 4.2.1.17 | HADHA | 9568246, 7923814, 9920399, 10407780
3-hydroxyacyl-CoA dehydrogenase (cis-(3S)-hydroxytetradec-7-enoyl-CoA) | cis-(3S)-hydroxytetradec-7-enoyl-CoA + NAD+ => 3-oxomyrist-7-enoyl-CoA + H+ + NADH | mitochondria | 1.1.1.35, 1.1.1.211 | (HADHA and HADHB) or HADH or HSD17B10 | 8319713, 11427448, 9920399, 7923814
acetyl-CoA C-acyltransferase (3-oxomyrist-7-enoyl-CoA) | 3-oxomyrist-7-enoyl-CoA + CoA => (5Z)-dodecenoyl-CoA + acetyl-CoA | mitochondria | 2.3.1.16, 1.1.1.211 | (HADHA and HADHB) or ACAA2 | 9920399, 9568246, 7923814
3-cis-Dodecenoyl-CoA delta3-cis-delta2-trans-isomerase | (2E)-dodecenoyl-CoA <=> (5Z)-dodecenoyl-CoA | mitochondria | 5.3.3.8, 5.3.3.- | ECH1 or ECI1 or ECI2 | 8486162